Regulator: BRD3 (bromodomain containing 3)
Species: Homo sapiens
Database: CollecTRI2
Regulator class: candidate transcription cofactor
Content: signed links from curated resources and from text mining of abstracts (ExTRI2); counts in brackets are statements of an increase or a decrease

Activated targets (11):
- BDNF (brain derived neurotrophic factor): ExTRI2; PMID 26558777
- CXCL10 (C-X-C motif chemokine ligand 10): ExTRI2; PMID 25467295
- CXCL11 (C-X-C motif chemokine ligand 11): ExTRI2; PMID 25467295
- CXCL8 (C-X-C motif chemokine ligand 8): ExTRI2; PMID 25713319, 27240956
- IDO1 (indoleamine 2,3-dioxygenase 1): ExTRI2; PMID 31324754
- IFNB1 (interferon beta 1): ExTRI2 (4 up, 0 down); PMID 28045112, 33262417
- IL6 (interleukin 6): ExTRI2 (4 up, 0 down); PMID 27667451
- LIN28B (lin-28 RNA binding posttranscriptional regulator B): ExTRI2 (2 up, 0 down); PMID 26733615
- MMP1 (matrix metallopeptidase 1): ExTRI2; PMID 25467295
- NOS2 (nitric oxide synthase 2): ExTRI2; PMID 24248598
- NOX4 (NADPH oxidase 4): ExTRI2; PMID 31119153

Repressed targets (1):
- BCL6 (BCL6 transcription repressor): ExTRI2; PMID 33393503

Targets with no sign in the literature, given a positive sign by the database's default rules (6):
- MIR519C (microRNA 519c): ExTRI2; PMID 36793283
- SOS1 (SOS Ras/Rac guanine nucleotide exchange factor 1): ExTRI2; PMID 22022432
- CASR (calcium sensing receptor): ExTRI2; PMID 34223822
- BCL2L11 (BCL2 like 11): ExTRI2; PMID 24906137
- ESR1 (estrogen receptor 1): ExTRI2; PMID 31551256
- APOA1 (apolipoprotein A1): ExTRI2; PMID 25278768
